A drug

Properties:
Formula: C37H48I6N6O18
Exact mass: 1625.7293
Mol weight: 1626.23

Efficacy:
Diagnostic aid (radiopaque medium)

Name of this drug: Iotrolan (JAN/USAN/INN)
KEGG drug D01714
Also called: Isovist 300 (TN)

Classification:
Anatomical Therapeutic Chemical (ATC) classification > V VARIOUS > V08 CONTRAST MEDIA > V08A X-RAY CONTRAST MEDIA, IODINATED > V08AB Watersoluble, nephrotropic, low osmolar X-ray contrast media > V08AB06 Iotrolan
Therapeutic category of drugs in Japan > 7  Agents not mainly for therapeutic purpose > 72  Intracorporeal diagnostic agents > 721  X-ray contrast media > 7219  Others

Comment:
Therapeutic category: 7219
ATC code: V08AB06
Product: D01714<JP>

Cross-references:
CAS: 79770-24-4
PubChem: 7848777
ChEBI: 31715
LigandBox: D01714
J-GLOBAL: J24.140G
